Relations of Homo sapiens CTAGE1 in Comparative Toxicogenomics Database, through Pathway Commons
This database curates links between chemicals and genes. Its gene-to-gene pairs are inferred by rule, often only because both genes are linked to the same chemical, so the cited papers may not show a direct effect.

CTAGE1 is affected by 8-Br-cAMP [PMID 22079614]; CGP 52608 [PMID 28238834]; benzo[a]pyrene [PMID 27901495]; folic acid [PMID 21867686].
CTAGE1 is in a complex with RORA.